MNXR146131: L-Prolinylglycine (Pro-Gly) transport via ABC system (periplasm)

Reaction: H(+) [side 1] + ADP [side 1] + L-prolinylglycine [side 1] + phosphate [side 1] = ATP [side 1] + L-prolinylglycine [side 2] + H2O [side 1]
Mass and charge balanced. Transport between compartments.

The same reaction in each source database:
- ModelSEED rxn09189 (L-Prolinylglycine (Pro-Gly) transport via ABC system (periplasm); L-Prolinylglycine (Pro-Gly) transport via ABC system; PROGLYabcpp): H2O [inside] + ATP [inside] + L-Prolinylglycine [outside] = ADP [inside] + Phosphate [inside] + H+ [inside] + L-Prolinylglycine [inside]
